arginyl-tRNA---protein transferase
KEGG ortholog K00685
Symbol: ATE1
EC: 2.3.2.8

Reactions catalysed
* L-Arginyl-tRNA(Arg) + Protein <=> tRNA(Arg) + L-Arginyl-protein (R03862)

Functional classification
* KEGG Orthology (KO) > Brite Hierarchies > Protein families: genetic information processing > Transfer RNA biogenesis
* Enzymes > 2. Transferases > 2.3  Acyltransferases > 2.3.2  Aminoacyltransferases > 2.3.2.8  arginyltransferase
* Transfer RNA biogenesis > Eukaryotic type > tRNA modification factors > Other tRNA modification factors

Genes in model organisms
* Homo sapiens (human): ATE1
* Mus musculus (house mouse): Ate1
* Drosophila melanogaster (fruit fly): Ate1
* Caenorhabditis elegans (nematode): ate-1
* Saccharomyces cerevisiae (budding yeast): ATE1
* Arabidopsis thaliana (thale cress): ATE2, ATE1
* Rattus norvegicus (rat): Ate1
* Danio rerio (zebrafish): ate1
* Schizosaccharomyces pombe (fission yeast): ate1
* Oryza sativa japonica (Japanese rice): 4338945

Cross-references
* COG: COG2935
* GO: 0004057

References
* Kwon YT et al. Alternative splicing results in differential expression, activity, and localization of the two forms of arginyl-tRNA-protein transferase, a component of the N-end rule pathway. Mol Cell Biol 19:182-93 (1999) PMID:9858543
